UPF0603 protein YgcG (ygcG, b2778, UniProt P55140)

Organism: Escherichia coli K-12 MG1655
General function: plasma membrane

Gene Ontology:
Function: integral component of membrane; plasma membrane